L-leucine biosynthesis in Dechloromonas aromatica (strain RCB)

Class: Amino-acid biosynthesis

Sub-pathway: L-leucine from 3-methyl-2-oxobutanoate
Step 1 of 4: 2-isopropylmalate synthase, gene leuA (Daro_3071), UniProt Q47BI0, EC 2.3.3.13
  3-methyl-2-oxobutanoate + acetyl-CoA + H2O = (2S)-2-isopropylmalate + CoA + H(+) [RHEA:21524]
  Cofactors: Mn(2+)
  Location: Cytoplasm
  Function: Catalyzes the condensation of the acetyl group of acetyl-CoA with 3-methyl-2-oxobutanoate (2-ketoisovalerate) to form 3-carboxy-3-hydroxy-4-methylpentanoate (2-isopropylmalate).
  Evidence for the pathway: by sequence model
Step 2 of 4: 3-isopropylmalate dehydratase large subunit, gene leuC (Daro_0861), UniProt Q47HR4, EC 4.2.1.33
  (2R,3S)-3-isopropylmalate = (2S)-2-isopropylmalate [RHEA:32287]
  Cofactors: [4Fe-4S] cluster
  Function: Catalyzes the isomerization between 2-isopropylmalate and 3-isopropylmalate, via the formation of 2-isopropylmaleate.
  Evidence for the pathway: by sequence model
Step 2 of 4: 3-isopropylmalate dehydratase small subunit, gene leuD (Daro_0863), UniProt Q47HR2, EC 4.2.1.33
  (2R,3S)-3-isopropylmalate = (2S)-2-isopropylmalate [RHEA:32287]
  Function: Catalyzes the isomerization between 2-isopropylmalate and 3-isopropylmalate, via the formation of 2-isopropylmaleate.
  Evidence for the pathway: by sequence model
Step 3 of 4: 3-isopropylmalate dehydrogenase 1, gene leuB1 (Daro_0864), UniProt Q47HR1, EC 1.1.1.85
  (2R,3S)-3-isopropylmalate + NAD(+) = 4-methyl-2-oxopentanoate + CO2 + NADH [RHEA:32271]
  Cofactors: Mg(2+), Mn(2+)
  Location: Cytoplasm
  Evidence for the pathway: by sequence model
Step 3 of 4: 3-isopropylmalate dehydrogenase 2, gene leuB2 (Daro_3775), UniProt Q479H7, EC 1.1.1.85
  (2R,3S)-3-isopropylmalate + NAD(+) = 4-methyl-2-oxopentanoate + CO2 + NADH [RHEA:32271]
  Cofactors: Mg(2+), Mn(2+)
  Location: Cytoplasm
  Evidence for the pathway: by sequence model
